ATP6V1B2: innate immunity interactions
Curated in InnateDB. Organism: Homo sapiens.

- ATP6V1B2 interacts with TCF4 (physical association). two hybrid, PMID 25416956